Relations of Homo sapiens HBD in Comparative Toxicogenomics Database, through Pathway Commons
Pathway Commons computed the links between genes from records about chemicals. Many just mean that two genes share a chemical or a treatment in the cited papers.

HBD has its state changed by CYP2D6 [PMID 21402134, 37329354]; CYP2E1 [PMID 15051535, 37329354]; CYP3A4 [PMID 21402134, 37329354]; CYP3A5 [PMID 21402134, 37329354]; MPO [PMID 1666626, 37329354]; OGA.
HBD is affected by (-)-demecolcine [PMID 23649840]; 17beta-estradiol [PMID 17404688]; 2,2',4,4'-Tetrabromodiphenyl ether [PMID 31675489]; 2,4,6-tribromophenol [PMID 31675489]; 2,4-dibromophenyl 2,4,6-tribromophenyl ether [PMID 31675489]; CGP 52608 [PMID 28238834]; Vincristine [PMID 23649840]; aflatoxin B1 [PMID 27153756]; all-trans-retinoic acid [PMID 16249480]; benzo[a]pyrene [PMID 27901495]; bisphenol A [PMID 29275510, 31675489, 33376534]; clorgyline [PMID 19691856]; decabromodiphenyl ether [PMID 31675489]; enzyme inhibitor [PMID 23301498]; ethyl methanesulfonate [PMID 23649840]; formaldehyde [PMID 23649840]; hydrogen peroxide [PMID 34581912]; hydroquinone [PMID 37329354]; methyl methanesulfonate [PMID 23649840]; ozone [PMID 35430440]; progesterone [PMID 17404688, 18070364]; silicon dioxide [PMID 25895662]; tebuconazole [PMID 30458266]; valproic acid [PMID 25979313].
HBD is in a complex with GATA1; RORA.